One subsystem of Bordbar2011_TissueSpecific-Adipocyte_MetabolicNetwork (BioModels MODEL1111070000), a genome-scale metabolic model of Homo sapiens: 2 reactions and 6 genes.

reaction | equation | compartment | EC | gene rule | PMID
argininosuccinate synthase | L-Aspartate + ATP + L-Citrulline -> AMP + N(omega)-(L-Arginino)succinate + H+ + Diphosphate | cytoplasm | 6.3.4.5 | NM_054012.2 or NM_000050.3 | -
argininosuccinate lyase | N(omega)-(L-Arginino)succinate <-> L-Arginine + Fumarate | cytoplasm | 4.3.2.1 | NM_001024946.1 or NM_001024943.1 or NM_000048.3 or NM_001024944.1 | -

Genes: NM_001024946.1, NM_001024943.1, NM_000048.3, NM_001024944.1, NM_054012.2, NM_000050.3

Subsystem: Urea Cycle